EC 1.5.1.11: D-octopine dehydrogenase (BRENDA) (part 1 of 3)
Reaction: N2-(D-1-carboxyethyl)-L-arginine + NAD+ + H2O = L-arginine + pyruvate + NADH + H+
Class: Oxidoreductases > Acting on the CH-NH group of donors > With NAD+ or NADP+ as acceptor
Synonyms: OCS, D-Octopine synthase, Octopine dehydrogenase, Dehydrogenase, octopine, Octopine:NAD oxidoreductase, ODH, Octopine synthase, N2-(D-1-carboxyethyl)-L-arginine:NAD+ oxidoreductase, OcDH, N2-(D-1-carboxyethyl)-L-arginine:NAD+-oxidoreductase, flavin-containing opine dehydrogenase, pTi_008
KEGG pathways: Arginine and proline metabolism; Lysine degradation
MetaCyc pathways: pyruvate fermentation to opines

Protein:
- Chlamys opercularis, Loligo vulgaris, Mytilus edulis, Pecten maximus, Phorcus lineatus, Concholepas concholepas, Cerebratulus sp., Lineus sp., no activity in Amphitrite sp., no activity in Chaetopterus variopedatus, no activity in Clymenella torquata, no activity in Glycera sp., no activity in Hydroides sp., no activity in Lepidonotus sp., no activity in Nereis sp., no activity in Phascolopsis sp., no activity in Phascolosoma sp., no activity in Themiste sp., no activity in Urechis sp., Priapulus sp., Amphioctopus membranaceus, Anadara broughtonii, Anthopleura nigrescens, Azumapecten farreri nipponensis, Buccinum isaotakii, Fusitriton oregonensis, Haliotis discus hannai, Heterololigo bleekeri, Littorina brevicula, Meretrix lusoria, Mizuhopecten yessoensis, Neptunea arthritica, Octopus vulgaris, Perinereis nuntia, Pseudocardium sachalinense, Reishia clavigera, Ruditapes philippinarum, Scelidotoma gigas, Todarodes pacificus, Cerebratulus lacteus, Pecten jacobaeus, Antalis pilsbryi, Haliotis rufescens, Lunarca ovalis, no activity in Bugula neritina, no activity in Chaetopleura apiculata, no activity in Crepidula fornicata, no activity in Diodora cayenensis, no activity in Glottidia pyramidata, no activity in Laqueus californianus, no activity in Littorina littorea, no activity in Lyonsia hyalina, no activity in Membranipora tenuis, no activity in Mopalia muscosa, no activity in Mya arenaria, no activity in Phoronis architecta, no activity in Phoronis vancouverensis, no activity in Schizoporella floridana, no activity in Tectura testudinalis, no activity in Tegula funebralis, no activity in Terebratalia transversa, no activity in Turbo castanea, no activity in Urosalpinx cinerea, Nucella lapillus, Nucula proxima, Solemya velum, Spisula solidissima, Arctica islandica, Calliactis parasitica, Cerastoderma edule, Glycymeris glycymeris, Sepia officinalis, Acanthocardia tuberculata, Buccinum undatum, Patella aspera, Patella vulgata, Steromphala umbilicaris, Catharanthus roseus, Mytilus galloprovincialis, Agrobacterium tumefaciens [Mulcahy 1997, Carvajal 1994, Hammen 1993, Sato 1993, Coughlan 1996, Gäde 1984, Carvajal 1988, Teschner 1987, Schrimsher 1984, Zettlmeissl 1984, Hammen 1991, Storey 1982, Gδde 1980, Monneuse-Doublet 1981, Olomucki 1981, Barrett 1981, Gäde 1979, Huc 1971, Thome-Beau 1973, Huc 1975, Luisi 1975, Doublet 1975, Van Thoai 1969, Monneuse-Doublet 1980, Seikh 1993]
- further papers [Olomucki 1972, Gδde 1976, Schrimsher 1982, Birnberg 1983, Vazquez-Dorado 2011, van Os 2012, Watanabe 2015]
- 2 allozymic forms are distributed in a highly population-specific manner, enzyme variants: ss, ff, and sf; Metridium senile [Walsh 1981]
- 2 isoenzymes: a polymorphic anodal form and a hepatopancreas-specific cathodally migrating form; Ruditapes decussatus [Santulli 1992]
- collected at Capitol Lake, Olympia, Washington, USA, during winter and spring seasons with environmental temperature 5°C and 10°C, respectively; Potamopyrgus antipodarum [Paolucci 2020]
- collected in the straits of Messina area (central Mediterranean) between May and June of 2011, from two nearby marine and brackish-water sites, two populations; Pinna nobilis [Lagana 2014]
- crown-gall tumor-tissue induced by Agrobacterium tumefaciens; Helianthus annuus, Nicotiana tabacum, Phaseolus vulgaris [Hack 1980, Birnberg 1977, Schrimsher 1982]
- crown-gall tumor-tissue induced by Agrobacterium tumefaciens. 2 enzyme form one dependent on NAD+, the second on NADP+; Catharanthus roseus [Birnberg 1977]
- from Hawaii; Montipora capitata [Murphy 2016]
- kinetically distinct tissue-specific isoenzymes; Sepia officinalis [Storey 1979]
- scallop; Pecten jacobaeus [Sheikh 1993]
- the structural gene for octopine synthase is located in a central portion of the T-DNA Agrobacterium tumefaciens Ti plasmid; Helianthus annuus [Murai 1982]
- H2B4T3; Octopus vulgaris [Morales 2017]
- odh1 (Q9BHM6); Pecten maximus [Mueller 2007, Smits 2008b, Smits 2010]
- odh1 (Q9BHM6) (great scallop); Pecten maximus [Smits 2008a]

Reaction and mechanism:
- N2-(D-1-carboxyethyl)-L-arginine + NAD+ + H2O = L-arginine + pyruvate + NADH + H+ (NADH binds to the enzyme first followed by L-Arg and pyruvate, which bind randomly); Pecten maximus [Schrimsher 1984]
- N2-(D-1-carboxyethyl)-L-arginine + NAD+ + H2O = L-arginine + pyruvate + NADH + H+ (bi-ter sequential mechanism where NAD+ binds first to the enzyme followed by D-octopine, and the products are released in the order L-Arg, pyruvate and NADH); Pecten maximus [Doublet 1975]
- N2-(D-1-carboxyethyl)-L-arginine + NAD+ + H2O = L-arginine + pyruvate + NADH + H+ (in the direction of octopine oxidation NAD binds to the enzyme before octopine in a rapid equilibrium fashion. The products L-Arg and pyruvate are released in a random fashion); Pecten maximus [Schrimsher 1984]
- N2-(D-1-carboxyethyl)-L-arginine + NAD+ + H2O = L-arginine + pyruvate + NADH + H+ (kinetic mechanism); Pecten maximus [Monneuse-Doublet 1981]
- N2-(D-1-carboxyethyl)-L-arginine + NAD+ + H2O = L-arginine + pyruvate + NADH + H+ (partially ordered mechanism. NADPH binds first followed by the random order, rapid-equilibrium-binding of Arg and pyruvate. Orn probably binds before pyruvate); Helianthus annuus [Hack 1980]
- N2-(D-1-carboxyethyl)-L-arginine + NAD+ + H2O = L-arginine + pyruvate + NADH + H+ (partially random mechanism in which NADH is the obligatory first substrate, and Arg and pyruvate bind randomly to the enzyme-NADH complex. Ordered sequential addition of NAD+ and octopine in octopine oxidation); Concholepas concholepas [Carvajal 1988]
- N2-(D-1-carboxyethyl)-L-arginine + NAD+ + H2O = L-arginine + pyruvate + NADH + H+ (substrates bind in an ordered sequential manner. First NADH binds to OcDH followed by L-arginine. The binding of the guanidinium headgroup of L-arginine induces a conformational change, resulting in the formation of the pyruvate binding site. The reduction of pyruvate can only occur in the presence of L-arginine, which than forms octopine and prevents lactate formation); Pecten maximus [Smits 2010]
- N2-(D-1-carboxyethyl)-L-arginine + NAD+ + H2O = L-arginine + pyruvate + NADH + H+ (the enzyme removes the pro-S hydrogen atom of the dihydronicotinamide ring with transfer of label to the solvent and to the product octopine (N-2-(1-carboxyethyl)-L-arginine )); Nicotiana tabacum, Pecten maximus [Schrimsher 1982]

Natural substrates and products:
- major physiological role in glycolytic energy poduction during burst swimming; Sepia officinalis [Storey 1982]
- mantle muscle enzyme appears geared for the rapid synthesis of octopine under conditions of muscular work; Sepia officinalis [Storey 1979]
- octopine [N2-(1-D-carboxyethyl)-L-arginine] is synthesized by a NAD(P)H-dependent soluble dehydrogenase that catalyzes the reductive condensation of pyruvate with L-arginine. Although the reaction may be reversible in vitro, the frequent use of the term synthase rather than dehydrogenase has emphasized the importance of biosynthesis, but not degradation, and distinguishes it from the mollusk octopine dehydrogenase; Agrobacterium tumefaciens [Watanabe 2015]
- octopine is produced in the mantle via the reaction of the muscle isoenzyme and is subsequently flushed out into the blood and transported to other tissues such as the optic lobe for re-oxidation via the optic lobe isoenzyme; Loligo vulgaris [Gδde 1980]
- the enzyme may synthesize lysopine, octopinic acid, and the corresponding Nalpha-derivatives of glutamine; Catharanthus roseus [Birnberg 1983]
- the evolutionary development of the enzyme appears to have led from a broadly specific imino acid dehydrogenase in sea anemones to enzymes increasingly specific for the substrate L-Arg, and pyruvate only. This trend is correlated with an increasing importance of the enzyme in glycolytic redox balance in working muscle and an increased dependence on muscle arginine phosphate reserves for rapid energy generation in higher invertebrate groups; Mytilus edulis, Cerastoderma edule, Glycymeris glycymeris, Sepia officinalis [Storey 1982]
- the major role of the brain enzyme may be the oxidation of octopine; Sepia officinalis [Storey 1979]
- L-arginine + pyruvate + NADH + H+ -> N2-(D-1-carboxyethyl)-L-arginine + NAD+ + H2O; Pinna nobilis, Montipora capitata, Agrobacterium tumefaciens [Lagana 2014, Murphy 2016, Watanabe 2015]
- L-arginine + pyruvate + NADH + H+ <=> N2-(D-1-carboxyethyl)-L-arginine + NAD+ + H2O; Pecten maximus [van Os 2012]
- N2-(D-1-carboxyethyl)-L-arginine + NAD+ + H2O <=> L-arginine + pyruvate + NADH + H+; Octopus vulgaris, Potamopyrgus antipodarum [Morales 2017, Paolucci 2020]

Substrates and products:
- no activity with 2-hydroxybutanoate; Metridium senile [Walsh 1981]
- the enzyme OCS utilizes not only L-arginine, but also other amino acids, to yield the corresponding members of the octopine family. Analysis of specificity of electron acceptors using 4-iodonitrotetrazolium violet (INT) or nitroblue tetrazolium (NBT) together with phenazine methosulfate (PMS) (electron-transfer intermediate), ferricyanide, horse heart cytochrome c, and NAD(P)+; Agrobacterium tumefaciens [Watanabe 2015]
- the enzyme shows no activity when taurine or beta-alanine is used as substrate; Mytilus galloprovincialis [Vazquez-Dorado 2011]
- beta-alanine + pyruvate + NADH + H+ -> ?; Mytilus galloprovincialis [Vazquez-Dorado 2011]
- canavanine + pyruvate + NADH -> ? + NAD+ + H2O (24.74% activity with canavanine compared to L-Arg); Pecten maximus [Smits 2008a]
- Canavanine + pyruvate + NADH -> N2-(D-1-Carboxyethyl)-canavanine + NAD+ + H2O; Mytilus edulis, Calliactis parasitica, Cerastoderma edule, Glycymeris glycymeris, Sepia officinalis, Arctica islandica [Coughlan 1996, Storey 1982]
- Canavanine + pyruvate + NADH -> N2-(D-1-Carboxyethyl)-canavanine + NAD+ + H2O (57.6-92.6% of the activity with Arg, depending on enzyme variant); Metridium senile [Walsh 1981]
- Canavanine + pyruvate + NADH -> N2-(D-1-Carboxyethyl)-canavanine + NAD+ + H2O (L-canavanine, at 48% of the activity with L-Arg); Pecten jacobaeus [Gäde 1984]
- Canavanine + pyruvate + NADH -> N2-(D-1-Carboxyethyl)-canavanine + NAD+ + H2O (L-canavanine, at 56% of the activity with L-Arg); Cerebratulus lacteus [Gäde 1984]
- Canavanine + pyruvate + NADPH -> N2-(D-1-Carboxyethyl)-canavanine + NADP+ + H2O (at 56% of the activity with L-Arg); Catharanthus roseus [Birnberg 1983]
- glycine + pyruvate + NADH + H+ -> ?; Mytilus galloprovincialis [Vazquez-Dorado 2011]
- Homoarginine + pyruvate + NADH -> N2-(D-1-Carboxyethyl)-homoarginine + NAD+ + H2O; Mytilus edulis, Calliactis parasitica, Cerastoderma edule, Glycymeris glycymeris, Sepia officinalis, Arctica islandica [Storey 1982]
- Homoarginine + pyruvate + NADH -> N2-(D-1-Carboxyethyl)-homoarginine + NAD+ + H2O (58.6-70.8% of activity with Arg, depending on enzyme variant); Metridium senile [Walsh 1981]
- Homoarginine + pyruvate + NADH -> N2-(D-1-Carboxyethyl)-homoarginine + NAD+ + H2O (at 13% of the activity with L-Arg); Cerebratulus lacteus [Gäde 1984]
- Homoarginine + pyruvate + NADH -> N2-(D-1-Carboxyethyl)-homoarginine + NAD+ + H2O (at 22% of the activity with L-Arg); Pecten jacobaeus [Gäde 1984]
- Homoarginine + pyruvate + NADPH -> N2-(D-1-Carboxyethyl)-homoarginine + NADP+ + H2O (at 62% of the activity with L-Arg); Catharanthus roseus [Birnberg 1983]
- L-alanine + pyruvate + NADH + H+ -> ?; Mytilus galloprovincialis [Vazquez-Dorado 2011]
- L-alanine + pyruvate + NADH -> ? + NAD+ + H2O (0.29% activity with L-alanine compared to L-Arg); Pecten maximus [Smits 2008a]
- L-Arg + 2-oxobutanoate + NADH -> N2-(D-2-Carboxypropyl)-L-Arg + NAD+ + H2O; Mytilus edulis, Calliactis parasitica, Cerastoderma edule, Glycymeris glycymeris, Sepia officinalis, Arctica islandica [Storey 1982]
- L-Arg + 2-oxobutanoate + NADH -> N2-(D-2-Carboxypropyl)-L-Arg + NAD+ + H2O (20.6-29.0% of activity with Arg); Metridium senile [Walsh 1981]
- L-Arg + 2-oxobutanoate + NADH -> N2-(D-2-Carboxypropyl)-L-Arg + NAD+ + H2O (at 28% of the activity with pyruvate); Pecten jacobaeus [Gäde 1984]
- L-Arg + 2-oxobutanoate + NADH -> N2-(D-2-Carboxypropyl)-L-Arg + NAD+ + H2O (at 41% of the activity with L-Arg); Cerebratulus lacteus [Gäde 1984]
- L-Arg + 2-oxobutanoate + NADPH -> N2-(D-2-Carboxypropyl)-L-Arg + NADP+ + H2O (at 21% of the activity with pyruvate); Catharanthus roseus [Birnberg 1983]
- L-Arg + 2-oxobutyrate + NADH -> ?; Pecten maximus [Smits 2008a]
- L-Arg + 2-oxovalerate + NADH -> ?; Pecten maximus [Smits 2008a]
- L-Arg + glyoxylate + NADPH -> ? (at 5% of the activity with pyruvate); Catharanthus roseus [Birnberg 1983]
- L-Arg + NADH -> N2-(D-1-carboxyethyl)-L-Arg + NAD+ + H2O (100% activity with L-Arg); Pecten maximus [Smits 2008a]
- L-Arg + oxaloacetate + NADH -> ?; Mytilus edulis, Calliactis parasitica, Cerastoderma edule, Glycymeris glycymeris, Sepia officinalis, Arctica islandica, Buccinum undatum, Catharanthus roseus [Storey 1982, Gδde 1980, Gδde 1976, Birnberg 1983]
- L-Arg + oxaloacetate + NADH -> ? (at 6.8-14.4% of activity with L-Arg); Metridium senile [Walsh 1981]
- L-Arg + pyruvate + NADH -> N2-(D-1-carboxyethyl)-L-Arg + NAD+ + H2O; Pecten maximus, Loligo vulgaris, Mytilus edulis, Phorcus lineatus, Pecten jacobaeus, Cerebratulus sp., Lineus sp., Priapulus sp., Anthopleura nigrescens, Perinereis nuntia, Haliotis discus hannai, Scelidotoma gigas, Littorina brevicula, Fusitriton oregonensis, Reishia clavigera, Buccinum isaotakii, Neptunea arthritica, Anadara broughtonii, Azumapecten farreri nipponensis, Mizuhopecten yessoensis, Meretrix lusoria, Ruditapes philippinarum, Pseudocardium sachalinense, Heterololigo bleekeri, Todarodes pacificus, Octopus vulgaris, Amphioctopus membranaceus, Ruditapes decussatus, Concholepas concholepas, Antalis pilsbryi, Nucula proxima, Solemya velum, Lunarca ovalis, Spisula solidissima, Haliotis rufescens, Nucella lapillus, Cerastoderma edule, Glycymeris glycymeris, Sepia officinalis, Arctica islandica, Acanthocardia tuberculata, Buccinum undatum, Steromphala umbilicaris, Patella vulgata, Patella aspera, Metridium senile, Helianthus annuus, Phaseolus vulgaris, Nicotiana tabacum, Catharanthus roseus [Mulcahy 1997, Sheikh 1993, Hammen 1993, Sato 1993, Santulli 1992, Coughlan 1996, Gäde 1984, Carvajal 1988, Teschner 1987, Schrimsher 1984, Zettlmeissl 1984, Hammen 1991, Storey 1982, Gδde 1980, Monneuse-Doublet 1981, Barrett 1981, Gäde 1979, Huc 1971, Thome-Beau 1973, Huc 1975, Luisi 1975, Storey 1979, Van Thoai 1969, Monneuse-Doublet 1980, Seikh 1993]
- L-Arg + pyruvate + NADH -> N2-(D-1-carboxyethyl)-L-Arg + NAD+ + H2O; further papers [Olomucki 1972, Walsh 1981, Gδde 1976, Hack 1980, Birnberg 1977, Schrimsher 1982, Murai 1982, Birnberg 1983, Mueller 2007]
- L-Arg + pyruvate + NADH -> N2-(D-1-carboxyethyl)-L-Arg + NAD+ + H2O (2 enzyme forms. One catalyzes the reverse reaction with NAD+, the second with NADP+); Catharanthus roseus [Birnberg 1977]
- L-Arg + pyruvate + NADH -> N2-(D-1-carboxyethyl)-L-Arg + NAD+ + H2O (product: i.e. octopine); Chlamys opercularis [Mulcahy 1997]
- L-Arg + pyruvate + NADH -> N2-(D-1-carboxyethyl)-L-Arg + NAD+ + H2O (r); Concholepas concholepas, Cerebratulus lacteus, Pecten maximus, Mytilus edulis, Calliactis parasitica, Buccinum undatum [Carvajal 1994, Gäde 1984, Storey 1982, Gδde 1980, Olomucki 1981, Doublet 1975]
- L-Arg + pyruvate + NADPH -> N2-(D-1-Carboxyethyl)-L-Arg + NADP+ + H2O; Helianthus annuus, Catharanthus roseus [Hack 1980, Birnberg 1983]
- L-Arg + pyruvate + NADPH -> N2-(D-1-Carboxyethyl)-L-Arg + NADP+ + H2O (2 enzyme forms. One catalyzes the reverse reaction with NAD+, the second with NADP+); Catharanthus roseus [Birnberg 1977]
- L-arginine + pyruvate + NADH + H+ -> N2-(D-1-carboxyethyl)-L-arginine + NAD+ + H2O (highest affinity for L-arginine); Mytilus galloprovincialis [Vazquez-Dorado 2011]
- L-arginine + pyruvate + NADH + H+ -> N2-(D-1-carboxyethyl)-L-arginine + NAD+ + H2O (the reduction reaction is highly preferred); Agrobacterium tumefaciens [Watanabe 2015]
- L-canavanine + pyruvate + NADPH + H+ <=> N2-(D-1-carboxyethyl)-canavanine + NADP+ + H2O; Catharanthus roseus [Birnberg 1983]
- L-Citrulline + pyruvate + NADPH -> N2-(D-1-Carboxyethyl)-L-citrulline + NADP+ + H2O; Catharanthus roseus [Birnberg 1983]
- L-Cys + pyruvate + NADPH -> N2-(D-1-Carboxyethyl)-L-Cys + NADP+ + H2O (at 27% of the activity with L-Arg); Catharanthus roseus [Birnberg 1983]
- L-cysteine + pyruvate + NADH -> ? + NAD+ + H2O (1.18% activity with L-cysteine compared to L-Arg); Pecten maximus [Smits 2008a]
- L-Gln + pyruvate + NADPH -> N2-(D-1-Carboxyethyl)-L-Gln + NADP+ + H2O; Helianthus annuus [Hack 1980]
- L-Gln + pyruvate + NADPH -> N2-(D-1-Carboxyethyl)-L-Gln + NADP+ + H2O (at 18% of the activity with L-Arg); Catharanthus roseus [Birnberg 1983]
- L-His + pyruvate + NADPH -> N2-(D-1-Carboxyethyl)-L-His + NADP+ + H2O (at 78% of the activity with L-Arg); Catharanthus roseus [Birnberg 1983]
- L-Lys + pyruvate + NADH -> Lysopine + NAD+ + H2O; Concholepas concholepas, Mytilus edulis, Sepia officinalis [Carvajal 1994, Coughlan 1996, Storey 1982, Storey 1979]
- L-Lys + pyruvate + NADH -> Lysopine + NAD+ + H2O (87.2-92.6% of activity with Arg, depending on enzyme variant); Metridium senile [Walsh 1981]
- L-Lys + pyruvate + NADH -> Lysopine + NAD+ + H2O (at 1% of the activity with L-Arg); Cerebratulus lacteus [Gäde 1984]
- L-Lys + pyruvate + NADH -> Lysopine + NAD+ + H2O (at 2% of the activity with L-Arg); Pecten jacobaeus [Gäde 1984]
- L-Lys + pyruvate + NADH -> Lysopine + NAD+ + H2O (no activity); Pecten maximus, Cerastoderma edule, Arctica islandica [Storey 1982]
- L-Lys + pyruvate + NADH -> Lysopine + NAD+ + H2O (r); Mytilus edulis, Calliactis parasitica, Glycymeris glycymeris [Storey 1982]
- L-Lys + pyruvate + NADPH -> Lysopine + NADP+ + H2O; Helianthus annuus [Hack 1980]
- L-Lys + pyruvate + NADPH -> Lysopine + NADP+ + H2O (at 31% of the activity with L-Arg); Catharanthus roseus [Birnberg 1983]
- L-lysine + pyruvate + NADH + H+ -> ?; Mytilus galloprovincialis [Vazquez-Dorado 2011]
- L-Met + pyruvate + NADPH -> N2-(D-1-Carboxyethyl)-L-Met + NADP+ + H2O; Helianthus annuus [Hack 1980]
- L-Met + pyruvate + NADPH -> N2-(D-1-Carboxyethyl)-L-Met + NADP+ + H2O (at 67% of the activity with L-Arg); Catharanthus roseus [Birnberg 1983]
- L-serine + pyruvate + NADPH -> N2-(D-1-carboxyethyl)-L-Ser + NADP+ + H2O (at 25% of the activity with L-Arg); Catharanthus roseus [Birnberg 1983]
- norvaline + pyruvate + NADH -> ? + NAD+ + H2O (0.15% activity with norvaline compared to L-Arg); Pecten maximus [Smits 2008a]
- Orn + pyruvate + NADH -> N2-(D-1-Carboxyethyl)-L-Orn + NAD+ + H2O; Mytilus edulis, Calliactis parasitica, Cerastoderma edule, Glycymeris glycymeris, Helianthus annuus [Coughlan 1996, Storey 1982, Hack 1980]
- Orn + pyruvate + NADH -> N2-(D-1-Carboxyethyl)-L-Orn + NAD+ + H2O (activity with brain enzyme, no activity with mantle enzyme); Sepia officinalis [Storey 1982]
- Orn + pyruvate + NADH -> N2-(D-1-Carboxyethyl)-L-Orn + NAD+ + H2O (at 2% of the activity with L-Arg); Cerebratulus lacteus [Gäde 1984]
- Orn + pyruvate + NADH -> N2-(D-1-Carboxyethyl)-L-Orn + NAD+ + H2O (at 4% of the activity with L-Arg); Pecten jacobaeus [Gäde 1984]
- Orn + pyruvate + NADH -> N2-(D-1-Carboxyethyl)-L-Orn + NAD+ + H2O (no activity); Pecten maximus, Arctica islandica [Storey 1982]
- Orn + pyruvate + NADPH -> N2-(D-1-Carboxyethyl)-L-Orn + NADP+ + H2O (at 30% of the activity with L-Arg); Catharanthus roseus [Birnberg 1983]
- ornithine + pyruvate + NADH -> ? + NAD+ + H2O (0.26% activity with ornithine compared to L-Arg); Pecten maximus [Smits 2008a]

Cofactors:
- NAD+; Pinna nobilis, Montipora capitata, Octopus vulgaris, Potamopyrgus antipodarum [Lagana 2014, Murphy 2016, Morales 2017, Paolucci 2020]
- NADH; Chlamys opercularis, Pecten maximus, Loligo vulgaris, Mytilus edulis, Phorcus lineatus, Pecten jacobaeus, Concholepas concholepas, Cerebratulus sp., Lineus sp., Priapulus sp., Anthopleura nigrescens, Perinereis nuntia, Haliotis discus hannai, Scelidotoma gigas, Littorina brevicula, Fusitriton oregonensis, Reishia clavigera, Buccinum isaotakii, Neptunea arthritica, Anadara broughtonii, Azumapecten farreri nipponensis, Mizuhopecten yessoensis, Meretrix lusoria, Ruditapes philippinarum, Pseudocardium sachalinense, Heterololigo bleekeri, Todarodes pacificus, Octopus vulgaris, Amphioctopus membranaceus, Ruditapes decussatus, Cerebratulus lacteus, Antalis pilsbryi, Nucula proxima, Solemya velum, Lunarca ovalis, Spisula solidissima, Haliotis rufescens, Nucella lapillus, Calliactis parasitica, Cerastoderma edule, Glycymeris glycymeris, Sepia officinalis, Arctica islandica, Buccinum undatum, Acanthocardia tuberculata, Steromphala umbilicaris, Patella vulgata, Patella aspera, Metridium senile, Helianthus annuus, Phaseolus vulgaris, Nicotiana tabacum, Catharanthus roseus, Mytilus galloprovincialis, Pinna nobilis, Montipora capitata, Agrobacterium tumefaciens, Potamopyrgus antipodarum [Mulcahy 1997, Sheikh 1993, Carvajal 1994, Hammen 1993, Sato 1993, Santulli 1992, Coughlan 1996, Gäde 1984, Carvajal 1988, Teschner 1987, Schrimsher 1984, Zettlmeissl 1984, Hammen 1991, Storey 1982, Gδde 1980, Monneuse-Doublet 1981, Olomucki 1981, Barrett 1981, Gäde 1979, Huc 1971, Thome-Beau 1973, Huc 1975, Luisi 1975, Doublet 1975, Storey 1979]
- NADH; further papers [Van Thoai 1969, Monneuse-Doublet 1980, Seikh 1993, Olomucki 1972, Walsh 1981, Gδde 1976, Hack 1980, Birnberg 1977, Schrimsher 1982, Murai 1982, Birnberg 1983, Mueller 2007, Smits 2008a, Smits 2008b, Vazquez-Dorado 2011, van Os 2012, Lagana 2014, Murphy 2016, Watanabe 2015, Morales 2017, Paolucci 2020]
- NADPH; Helianthus annuus, Catharanthus roseus [Hack 1980, Birnberg 1983]

References:
[Mulcahy 1997] Mulcahy, P.; Griffin, T.; O'Carra, P. Biospecific affinity chromatographic purification of octopine dehydrogenase from molluscs (1997), Protein Expr. Purif., 9, 109-114.
[Sheikh 1993] Sheikh, S.; Katiyar, S.S. Involvement of different cysteines in the inactivation of octopine dehydrogenase by p-chloromercuriphenyl sulfonic acid and o-phthalaldehyde (1993), Biochem. Mol. Biol. Int., 29, 719-727.
[Carvajal 1994] Carvajal, N.; Vega, E.; Erices, A.; Bustos, D.; Torres, C. Lactate dehydrogenase, alanopine dehydrogenase and octopine dehydrogenase from heart of Concholepas concholepas (gastropoda: muricidae) (1994), Comp. Biochem. Physiol. B, 108, 543-550.
[Hammen 1993] Hammen, C.S.; Fileding, C. Opine oxidoreductases in marine worms of five phyla (1993), Comp. Biochem. Physiol. B, 106, 989-992.
[Sato 1993] Sato, M.; Takeuchi, M.; Kanno, N.; Nagahisa, E.; Sato, Y. Distribution of opine dehydrogenases and lactate dehydrogenase activities in marine animals (1993), Comp. Biochem. Physiol. B, 106, 955-960.
[Santulli 1992] Santulli, A.; Wilkins, N.P.; D'Amelio, V. Two tissue-specific loci for octopine dehydrogenase in Tapes decussatus (bivalvia, veneridae) (1992), Comp. Biochem. Physiol. B, 102, 409-411.
[Coughlan 1996] Coughlan, M.; O'Carra, P. The lysopine and octopine dehydrogenase activities of Mytilus edulis are catalyzed by a single enzyme (1996), Biochem. Soc. Trans., 24, 128S.
[Gäde 1984] Gäde, G.; Carlsson, K.H. Purification and characterisation of octopine dehydrogenase from marine nemertean Cerebratulus lactus (anopla: heteronemerta): comparison with scallop octopine dehydrogenase (1984), Mar. Biol., 79, 39-45.
[Carvajal 1988] Carvajal, N.; Kessi, E. Kinetic mechanism of octopine dehydrogenase from the muscle of the sea mollusc, Concholepas concholepas (1988), Biochim. Biophys. Acta, 953, 14-19.
[Teschner 1987] Teschner, W.; Rudolph, R.; Garel, J.R. Intermediates on the folding pathway of octopine dehydrogenase from Pecten jacobaeus (1987), Biochemistry, 26, 2791-2796.
[Schrimsher 1984] Schrimsher, J.L.; Taylor, K.B. Octopine dehydrogenase from Pecten maximus: steady-state mechanism (1984), Biochemistry, 23, 1348-1353.
[Zettlmeissl 1984] Zettlmeissl, G.; Teschner, W.; Rudolph, R.; Jaenicke, R.; Gδde, G. Isolation, physicochemical properties, and folding of octopine dehydrogenase from Pecten jacobeus (1984), Eur. J. Biochem., 143, 401-407.
[Hammen 1991] Hammen, C.S.; Bullock, R.C. Opine oxidoreductases in brachiopods, bryozoans, phoronids and molluscs (1991), Biochem. Syst. Ecol., 19, 263-269.
[Storey 1982] Storey, K.B.; Dando, P.R. Substrate specificities of octopine dehydrogenases from marine invertebrates (1982), Comp. Biochem. Physiol. B, 73, 521-528.
[Gδde 1980] Gδde, G. A comparative study of octopine dehydrogenase isoenzymes in gastropod, bivalve and cephalopod molluscs (1980), Comp. Biochem. Physiol. B, 67, 575-582.
[Monneuse-Doublet 1981] Monneuse-Doublet, M.O.; Olomucki, A. A proposed kinetic mechanism for octopine dehydrogenase from Pecten maximus L. (1981), Biochem. Soc. Trans., 9, 300-302.
[Olomucki 1981] Olomucki, A. Structure and function of octopine dehydrogenase of Pecten maximus (great scallop) (1981), Biochem. Soc. Trans., 9, 278-279.
[Barrett 1981] Barrett, J.; K๖rting, W. Octopine dehydrogenase in gastropods from different environments (1981), Experientia, 37, 958-959.
[Gäde 1979] Gäde, G.; Head, E.J.H. A rapid method for the purification of octopine dehydrogenase for determination of cell metabolites (1979), Experientia, 35, 304-305.
[Huc 1971] Huc, C.; Olomucki, A.; Le-Thi-Lan; Pho, D.B.; van Thoai, N. Essential histidyl residues of octopine dehydrogenase (1971), Eur. J. Biochem., 21, 161-169.
[Thome-Beau 1973] Thome-Beau, F.; Olomucki, A. Presence of a single essential histidyl residue in octopine dehydrogenase as shown by photooxidation (1973), Eur. J. Biochem., 39, 557-562.
[Huc 1975] Huc, C.; Olomucki, A.; Thome-Beau, F. Modification of the essential carboxyl group in octopine dehydrogenase (1975), FEBS Lett., 60, 414-418.
[Luisi 1975] Luisi, P.L.; Baici, A.; Olomucki, A.; Doublet, M.O. Temperature-determined enzymatic functions in octopine dehydrogenase (1975), Eur. J. Biochem., 50, 511-516.
[Doublet 1975] Doublet, M.O.; Olomucki, A. Investigations on the kinetic mechanism of octopine dehydrogenase (1975), Eur. J. Biochem., 59, 175-183.
[Storey 1979] Storey, K.B.; Storey, J.M. Kinetic characterization of tissue-specific isozymes of octopine dehydrogenase from mantle muscle and brain of Sepia officinalis (1979), Eur. J. Biochem., 93, 545-552.
[Van Thoai 1969] Van Thoai, N.; Huc, C.; Pho, D.B.; Olomucki, A. Octopine deshydrogenase. Purification et proprietes catalytiques (1969), Biochim. Biophys. Acta, 191, 46-57.
[Monneuse-Doublet 1980] Monneuse-Doublet, M.O.; Lefebure, F.; Olomucki, A. Isolation and characterization of two molecular forms of octopine dehydrogenase from Pecten maximus L. (1980), Eur. J. Biochem., 108, 261-269.
[Seikh 1993] Seikh, S.; Katiyar, S.S. Chemical medification of octopine dehydrogenase by thiol-specific reagents: evidence for the presence of an essential cysteine at the catalytic site (1993), Biochim. Biophys. Acta, 1202, 251-257.
[Olomucki 1972] Olomucki, A.; Huc, C.; Lefebure, F.; van Thoai, N. Octopine dehydrogenase. Evidence for a single-chain structure (1972), Eur. J. Biochem., 28, 261-268.
[Walsh 1981] Walsh, P.J. Purification and characterization of two allozymic forms of octopine dehydrogenase from california populations of Metridium senile (1981), J. Comp. Physiol., 143, 213-222.
[Gδde 1976] Gδde, G. Octopine dehydrogenase in the cockle Cardium edule (1976), Biochem. Soc. Trans., 4, 433-436.
[Hack 1980] Hack, E.; Kemp, J.D. Purification and characterization of the crown gall-specific enzyme, octopine synthase (1980), Plant Physiol., 65, 949-955.
[Birnberg 1977] Birnberg, P.R.; Lippincott, B.B.; Lippincott, J.A. Two octopine dehydrogenases in crown-gall tumor tissue (1977), Phytochemistry, 16, 647-650.
[Schrimsher 1982] Schrimsher, J.L.; Taylor, K.B. Octopine dehydrogenase from crown gall tumor and from Pecten maximus. Oxidation of (4R)- and (4S)-[4-3H]NADH (1982), J. Biol. Chem., 257, 8953-8956.
[Murai 1982] Murai, N.; Kemp, J.D. Octopine synthase mRNA isolated from sunflower crown gall callus is homologous to the Ti plasmid of Agrobacterium tumefaciens (1982), Proc. Natl. Acad. Sci. USA, 79, 86-90.
[Birnberg 1983] Birnberg, P.R.; Rao, S.S.; Lippincott, J.A. Octopine dehydrogenase of a Vinca rosea crown gall-tumor (1983), Phytochemistry, 22, 1345-1355.
[Mueller 2007] Mueller, A.; Janssen, F.; Grieshaber, M.K. Putative reaction mechanism of heterologously expressed octopine dehydrogenase from the great scallop, Pecten maximus (L) (2007), FEBS J., 274, 6329-6339.
[Smits 2008a] Smits, S.H.; Mueller, A.; Schmitt, L.; Grieshaber, M.K. A structural basis for substrate selectivity and stereoselectivity in octopine dehydrogenase from Pecten maximus (2008), J. Mol. Biol., 381, 200-211.
[Smits 2008b] Smits, S.H.; Mueller, A.; Grieshaber, M.K.; Schmitt, L. Coenzyme- and His-tag-induced crystallization of octopine dehydrogenase (2008), Acta Crystallogr. Sect. F, 64, 836-839.
[Smits 2010] Smits, S.H.; Meyer, T.; Mueller, A.; van Os, N.; Stoldt, M.; Willbold, D.; Schmitt, L.; Grieshaber, M.K. Insights into the mechanism of ligand binding to octopine dehydrogenase from Pecten maximus by NMR and crystallography (2010), PLoS ONE, 5, e12312.
[Vazquez-Dorado 2011] Vazquez-Dorado, S.; Sanjuan, A.; Comesana, A.S.; de Carlos, A. Identification of octopine dehydrogenase from Mytilus galloprovincialis (2011), Comp. Biochem. Physiol. B, 160, 94-103.
[van Os 2012] van Os, N.; Smits, S.H.; Schmitt, L.; Grieshaber, M.K. Control of D-octopine formation in scallop adductor muscle as revealed through thermodynamic studies of octopine dehydrogenase (2012), J. Exp. Biol., 215, 1515-1522.
[Lagana 2014] Lagana, G.; Barreca, D.; Giacobbe, S.; Bellocco, E. Anaerobiosis and metabolic plasticity of Pinna nobilis biochemical and ecological features (2014), Biochem. Syst. Ecol., 56, 138-143 .
[Murphy 2016] Murphy, J.W.; Richmond, R.H. Changes to coral health and metabolic activity under oxygen deprivation (2016), PeerJ, 4, e1956 .
[Watanabe 2015] Watanabe, S.; Sueda, R.; Fukumori, F.; Watanabe, Y. Characterization of flavin-containing opine dehydrogenase from bacteria (2015), PLoS ONE, 10, e0138434 .
[Morales 2017] Morales, A.E.; Cardenete, G.; Hidalgo, M.C.; Garrido, D.; Martin, M.V.; Almansa, E. Time course of metabolic capacities in paralarvae of the common octopus, Octopus vulgaris, in the first stages of life. Searching biomarkers of nutritional imbalance (2017), Front. Physiol., 8, 427 .
[Paolucci 2020] Paolucci, E.; Thuesen, E. Effects of osmotic and thermal shock on the invasive aquatic mudsnail Potamopyrgus antipodarum mortality and physiology under stressful conditions (2020), NeoBiota, 54, 1-22 .